Reaction: diphosphate + Argininosuccinic acid + AMP = L-aspartate + ATP + L-citrulline
Mass and charge balanced.
Compounds:
- diphosphate (MNXM11; chebi:33019), HO7P2, charge -3, SMILES [H]OP(=O)([O-])OP(=O)([O-])[O-]
- Argininosuccinic acid (MNXM722743; chebi:184023), C10H18N4O6, charge 0, SMILES N/C(=N\CCC[C@H](N)C(=O)O)N[C@@H](CC(=O)O)C(=O)O
- AMP (MNXM728294; chebi:456215), C10H12N5O7P, charge -2, SMILES NC1=NC=NC2=C1N=CN2[C@@H]1O[C@H](COP(=O)([O-])[O-])[C@@H](O)[C@H]1O
- L-aspartate (MNXM1364497; chebi:29991), C4H6NO4, charge -1, SMILES [NH3+][C@@H](CC(=O)[O-])C(=O)[O-]
- ATP (MNXM3; chebi:30616), C10H12N5O13P3, charge -4, SMILES NC1=NC=NC2=C1N=CN2[C@@H]1O[C@H](COP(=O)([O-])OP(=O)([O-])OP(=O)([O-])[O-])[C@@H](O)[C@H]1O
- L-citrulline (MNXM732471; chebi:57743), C6H13N3O3, charge 0, SMILES NC(=O)NCCC[C@H]([NH3+])C(=O)[O-]

The same reaction in each source database:
- BiGG: AMP C10H12N5O7P + N(omega)-(L-Arginino)succinate + H+ + Diphosphate = L-Aspartate + ATP C10H12N5O13P3 + L-Citrulline
- BiGG: AMP C10H12N5O7P + N(omega)-(L-Arginino)succinate + Diphosphate = L-Aspartate + ATP C10H12N5O13P3 + L-Citrulline
- BiGG: AMP C10H12N5O7P + N(omega)-(L-Arginino)succinate + 2 H+ + Diphosphate = L-Aspartate + ATP C10H12N5O13P3 + L-Citrulline
- KEGG: ATP + L-Citrulline + L-Aspartate <=> AMP + Diphosphate + N-(L-Arginino)succinate
- MetaCyc: L-aspartate + L-citrulline + ATP => H+ + L-arginino-succinate + diphosphate + AMP
- Rhea: L-citrulline + L-aspartate + ATP = 2-(N(omega)-L-arginino)succinate + AMP + diphosphate + H(+)
- SABIO-RK: ATP + L-Aspartate + L-Citrulline = Diphosphate + AMP + N(omega)-(L-Arginino)succinate
- ModelSEED: ATP + L-Aspartate + Citrulline = PPi + AMP + 2 H+ + L-Argininosuccinate
- ModelSEED: ATP + L-Aspartate + Citrulline = PPi + AMP + 2 H+ + N(omega)-(L-Arginino)succinate

Names: Argininosuccinate synthase; Argininosuccinate synthase, reversible; L-citrulline:L-aspartate ligase (AMP-forming); L-Citrulline:L-aspartate ligase (AMP-forming); ARGSS; R01954; arginine succinate synthetase; argininosuccinate synthase; argininosuccinate synthase, reversible; argininosuccinate synthetase; argininosuccinatesynthase; argininosuccinic acid synthetase; arginosuccinate synthetase; citrulline-aspartate ligase; ARGSUCCINSYN-RXN.d
EC numbers: 6.3.4.5 (argininosuccinate synthase)
Source identifiers: BiGG ARGSS, BiGG ARGSS2, BiGG ARGSS_1, KEGG R01954, MetaCyc ARGSUCCINSYN-RXN, Rhea 10932, SABIO-RK 572, ModelSEED rxn01434, ModelSEED rxn27717, ModelSEED rxn29991
MetaNetX MNXR138060
